Pathway figure: The pathway of net citrate production in normal prostate epithelial cells
Paper: 'Why do tumour cells glycolyse?': From glycolysis through citrate to lipogenesis. Leslie C. Costello, et al. Mol Cell Biochem. ;280(0):1-8. PMC4461431, F1

Caption: The pathway of net citrate production in normal prostate epithelial cells. Zinc inhibits m-aconitase activity. Aspartate transamination provides the source of OAA and glucose provides acetyl CoA for continued citrate synthesis.
